LPS lipid A biosynthesis in Shewanella piezotolerans (strain WP3 / JCM 13877)

Class: Bacterial outer membrane biogenesis

Member: Bifunctional protein GlmU, gene glmU (swp_5151), UniProt B8CVU0, EC 2.7.7.23, 2.3.1.157
  alpha-D-glucosamine 1-phosphate + acetyl-CoA = N-acetyl-alpha-D-glucosamine 1-phosphate + CoA + H(+) [RHEA:13725]
  N-acetyl-alpha-D-glucosamine 1-phosphate + UTP + H(+) = UDP-N-acetyl-alpha-D-glucosamine + diphosphate [RHEA:13509]
  Cofactors: Mg(2+)
  Location: Cytoplasm
  Function: Catalyzes the last two sequential reactions in the de novo biosynthetic pathway for UDP-N-acetylglucosamine (UDP-GlcNAc). The C-terminal domain catalyzes the transfer of acetyl group from acetyl coenzyme A to glucosamine-1-phosphate (GlcN-1-P) to produce N-acetylglucosamine-1-phosphate (GlcNAc-1-P), which is converted into UDP-GlcNAc by the transfer of uridine 5-monophosphate (from uridine 5-triphosphate), a reaction catalyzed by the N-terminal domain.
  Evidence for the pathway: by sequence model
